Candidate Homo sapiens genes, from OCR of the figure and alias matching: CYP2J2, ATR, IRS1, PDK4

Caption: Signaling pathways showing mechanisms involved in the protective effects of cardiac-specific CYP2J2 transgenic mice subjected to diabetic stress. In case of high glucose and AngII, GLUT4 expression on the cell membrane is deceased, reduces the ability of glucose transport, and finally increases intracellular calcium, promotes NFTA into the nucleus, enhances transcription, leading to cardiac hypertrophy. CYP2J2/EETs directly increase the transfer of GLUT4 to the cell membrane and may also via IRS-1-PI3K/AKT activation indirectly, thus reversing the process of cardiac hypertrophy. On the other hand, CYP2J2/EETs alleviate cardiac hypertrophy through activation of IRS-1-PI3K/AKT pathway, up-regulation of AMPK and eNOS, and down-regulation of c-Jun. Meanwhile, CYP2J2/EETs raise the expression amount of PPARγ, inhibit PDK4, reduce the toxicity of FFA, and relieve myocardial hypertrophy.
Paper: Cardiac-Specific Overexpression of CYP2J2 Attenuates Diabetic Cardiomyopathy in Male Streptozotocin-Induced Diabetic Mice. Ben Ma, et al. Endocrinology. 2013 Aug;154(8):2843-2856. PMC3713213, Figure 7
Pathway figure: Signaling pathways showing mechanisms involved in the protective effects of cardiac-specific CYP2J2 transgenic mice subjected to diabetic stress
